malassezin
Homo sapiens, Comparative Toxicogenomics Database, MeSH C436511

Interactions in context:
- malassezin binds to and results in increased activity of AHR protein (PMID 15812864)
